Candidate Homo sapiens genes, from OCR of the figure and alias matching: NOD1, NOD2, CARD9, MKKS

Caption: NOD-like receptor (NLR) family and inflammasome. NOD1/2 sense peptidoglycan fragments (iE-DAP and MDP) respectively and activate signaling pathways via the serine/threonine RIP2 kinase through CARD-CARD homophilic interactions. Once activated, RIP2 mediates the ubiquitination of NEMO/IKKγ leading to the activation of NF-κB and the production of inflammatory cytokines. In addition to the NF-κB pathway, NOD2 stimulation induces the activation of MAPKs. Several NALPs, NALP1, NALP3, and IPAF, have been identified to sense various ligands and form a cytoplasmic mutiprotein complex called inflammasome. These NALPs recruit the adaptor protein ASC through their PYD domain, which in turn interacts with caspase-1 via a CARD-CARD interaction to form inflammasome. Consequently, inflammasome activation triggers the processing of pro-caspase-1 into a mature form, caspase-1 and active caspase-1 induces cell death and the processing of pro-inflammatory cytokine pro-IL-1β into IL-1β.
Paper: Innate immunity and transplantation tolerance: the potential role of TLRs/NLRs in GVHD. Ok S. Shin, et al. Korean J Hematol. 2011 Jun;46(2):69-79. PMC3128904, Fig. 2
Pathway figure: NOD-like receptor (NLR) family and inflammasome
